Reactions with no subsystem in Shigella sonnei Ss046
Subsystem of iSSON_1240, a genome-scale metabolic model of Shigella sonnei Ss046. It holds 10 reactions and 10 genes.

- Choline + Nicotinamide adenine dinucleotide → Betaine aldehyde + H+ + Nicotinamide adenine dinucleotide - reduced in the cytosol. Choline dehydrogenase (EC 1.1.1.1), encoded by adhE [SSON_1939].
- 2,3-dehydroadipyl-CoA + H2O → (3S)-3-Hydroxyadipyl-CoA in the cytosol. 2,3-dehydroadipyl-CoA hydratase (EC 4.2.1.17), encoded by fadB [SSON_4019] or SSON_2397.
- H2O + UTP → H+ + Phosphate + UDP in the cytosol. Nucleoside-triphosphatase (UTP) (EC 3.6.1.39, 3.6.1.5, 3.1.3.2, 3.6.1.15), encoded by SSON_0872.
- Galactosyl-glucosyl-inner core oligosaccharide lipid A + UDPglucose → Glucosyl-galactosyl-glucosyl-inner core oligosaccharide lipid A + H+ + UDP in the cytosol. Glucosyltransferase II (LPS core synthesis), encoded by waaI [SSON_3778].
- Glucosyl-galactosyl-glucosyl-inner core oligosaccharide lipid A + UDPglucose → Glucosyl-glucosyl-galactosyl-glucosyl-inner core oligosaccharide lipid A + H+ + UDP in the cytosol. Glucosyltransferase III (LPS core synthesis), encoded by waaW [SSON_3781].
- ATP + Heptosyl-phospho-heptosyl-heptosyl-kdo2-lipidA → ADP + H+ + Phospho-heptosyl-phospho-heptosyl-heptosyl-kdo2-lipidA in the cytosol. LPS heptose kinase II (LPS core synthesis), encoded by waaY [SSON_3780].
- Acetol cytosol + H+ + Nicotinamide adenine dinucleotide phosphate - reduced → (S)-Propane-1,2-diol + Nicotinamide adenine dinucleotide phosphate in the cytosol. Aldose reductase (acetol), encoded by pduQ [SSON_2072].
- Nicotinamide adenine dinucleotide phosphate + D-Sorbitol 6-phosphate → H+ + Nicotinamide adenine dinucleotide phosphate - reduced + Sorbose 1-phosphate in the cytosol. L-sorbosone dehydrogenase, encoded by sorE [SSON_4193].
- H2O + Raffinose C18H32O16 → D-Fructose + Melibiose in the cytosol. Raffinose hydrolyzing enzyme (EC 3.2.1.26), encoded by SSON_2454.
- H2O + Sucrose 6-phosphate → D-Fructose + D-Glucose 6-phosphate in the cytosol. Beta-fructofuranosidase (EC 3.2.1.26), encoded by SSON_2454.

Genes: adhE, fadB, SSON_2397, SSON_0872, waaI, waaY, pduQ, sorE, SSON_2454, waaW